EC 1.13.11.85: exo-cleaving rubber dioxygenase (BRENDA)
Synonyms: heme-dependent rubber oxygenase, roxA, RoxB, rubber oxygenase A
MetaCyc pathways: rubber degradation I

Hoffmann, M.; Braaz, R.; Jendrossek, D.; Einsle, O. Crystallization of the extracellular rubber oxygenase RoxA from Xanthomonas sp. strain 35Y (2008), Acta Crystallogr. Sect. F, 64, 123-125 .
Organisms: Xanthomonas sp. 35Y
Protein: roxA (Q7X0P3)
Crystal structure: space group P2, unit cell parameters a = 72.4, b = 97.1, c = 101.1 A,beta 98.39°
Names used: roxA

Tsuchii, A.; Takeda, K. Rubber-degrading enzyme from a bacterial culture (1990), Appl. Environ. Microbiol., 56, 269-274 .
Organisms: Xanthomonas sp. 35Y
Protein: roxA (Q7X0P3)
Substrates and products: cis-1,4-polyisoprene + n O2 -> n (4Z,8Z)-4,8-dimethyl-12-oxotrideca-4,8-dienal + ?; dolichol + O2 -> ?; ficaprenol + O2 -> ?; substrates are the latices of natural and synthetic isoprene rubber, but also some kinds of low-MW polyisoprene compounds of cis-1,4 type. No substrates: solanesol and squalene
Thermal stability: 100 °C (10 min, complete loss of activity)
Names used: roxA

Braaz, R.; Fischer, P.; Jendrossek, D. Novel type of heme-dependent oxygenase catalyzes oxidative cleavage of rubber (poly-cis-1,4-isoprene) (2004), Appl. Environ. Microbiol., 70, 7388-7395 .
Organisms: Xanthomonas sp. 35Y
Protein: roxA (Q7X0P3)
Substrates and products: cis-1,4-polyisoprene + n O2 -> n 12-oxo-4,8-dimethyltrideca-4,8-diene-1-al; enzyme degrades both natural rubber latex and chemosynthetic poly(cis-1,4-isoprene) in vitro by oxidative cleavage of the double bonds of poly(cis-1,4-isoprene). Enzymatic cleavage of rubber by the purified protein is strictly dependent on the presence of oxygen; poly(cis-1,4-isoprene) + O2 -> (4Z,8Z)-4,8-dimethyl-12-oxotrideca-4,8-dienal (degradation by oxidative cleavage of the double bonds of poly(cis-1,4-isoprene). 12-Oxo-4,8-dimethyltrideca-4,8-diene-1-al is identified as the major cleavage product. There is a homologous series of minor metabolites that differ from the major degradation product only in the number of repetitive isoprene units between terminal functions, CHO-CH2O and OCH2-COCH3); rubber latex + O2 -> (4Z,8Z)-4,8-dimethyl-12-oxotrideca-4,8-dienal (degradation by oxidative cleavage of the double bonds of poly(cis-1,4-isoprene). 12-Oxo-4,8-dimethyltrideca-4,8-diene-1-al is identified as the major cleavage product. There is a homologous series of minor metabolites that differ from the major degradation product only in the number of repetitive isoprene units between terminal functions, CHO-CH2O and OCH2-COCH3. Enzymatic cleavage of rubber by the purified protein is strictly dependent on the presence of oxygen)
Cofactors: heme (1.9 heme per mol of protein, presence of two heme-binding motifs (CXXCH) for covalent attachment of heme to the protein); heme (the enzyme contains approximately 2 mol of heme per mol of RoxA); catalytic reaction does not require addition of any soluble cofactors or metal ions; enzymatic cleavage of rubber by the purified proteindoes not require addition of any soluble cofactors or metal ions
Metals and ions: catalytic reaction does not require addition of any soluble cofactors or metal ions
Activators (+): EDTA (10 mM, 1.1fold activation); enzymatic cleavage of rubber by the purified proteindoes not require addition of any soluble cofactors or metal ions
Inhibitors (-): 1-S-octyl-beta-D-thioglucopyranoside (0.5%, complete inhibition); 2,2'-dipyridyl (10 mM, 85% inhibition); 2-mercaptoethanol (5 mM, 2% residual activity; 5 mM, complete inhibition); 3-[(3-cholamidopropyl)-dimethylammonio]-1-propanesulfonate (0.5%, complete inhibition); alpha,alpha-bipyridyl (10 mM, 15% residual activity); carbon monoxide; cyanide; dithiothreitol (5 mM, 6% residual activity; 5 mM, 94% inhibition); N-ethylmaleimide (10 mM, 31% residual activity; 10 mM, 69% inhibition); octyl beta-glucoside (0.5% mM, 2% residual activity); octyl-beta-glucoside (0.5%, complete inhibition); p-chloromercuribenzoate (10 mM, 24% inhibition); Plysurf A210G (0.5%, complete inhibition); SDS (0.5%, 2% residual activity; 0.5%, complete inhibition); sodium cholate (0.5%, 68% inhibition); Tiron (10 mM, 27% inhibition); Triton X-100 (0.5%, complete inhibition); Tween 80 (0.5%, complete inhibition; 0.5% mM, 2% residual activity)
Localisation: extracellular
Source tissue: culture fluid
Subunits: monomer (1 * 65000, SDS-PAGE)
Molecular weight: 54000 Da (gel filtration)
pH optimum: 7
pH range: 6.5-7.5 (pH 6.5: about 60% of maximal activity, pH 7.5: about 60% of maximal activity)
Temperature optimum: 40 °C
Temperature range: 30-50 °C (30°C: about 55% of maximal activity, 50°C: about 60% of maximal activity)
Purification: from culture fluid
Application: analysis (development of an in vitro enzyme assay for oxidative rubber degradation based on high-performance liquid chromatography analysis and spectroscopic detection of product carbonyl functions after derivatization with dinitrophenylhydrazone)
Names used: roxA

Braaz, R.; Armbruster, W.; Jendrossek, D. Heme-dependent rubber oxygenase RoxA of Xanthomonas sp. cleaves the carbon backbone of poly(cis-1,4-Isoprene) by a dioxygenase mechanism (2005), Appl. Environ. Microbiol., 71, 2473-2478 .
Organisms: Xanthomonas sp. 35Y
Protein: roxA (Q7X0P3)
Substrates and products: cis-1,4-polyisoprene + n O2 -> n 12-oxo-4,8-dimethyltrideca-4,8-diene-1-al; poly(cis-1,4-isoprene) + O2 -> (4Z,8Z)-4,8-dimethyl-12-oxotrideca-4,8-dienal (12-oxo-4,8-dimethyltrideca-4,8-diene-1-al is the main cleavage product in the absence of (18)O-compounds. Incorporation of one (18)O atom in 12-oxo-4,8-dimethyltrideca-4,8-diene-1-al is found if the cleavage reaction is performed in the presence of (18)O2 and H2(16)O. Incubation of poly(cis-1,4-isoprene) (with RoxA) or of isolated unlabeled 12-oxo-4,8-dimethyltrideca-4,8-diene-1-al (without RoxA) with H2(18)O in the presence of (16)O2 indicates that the carbonyl oxygen atoms of 12-oxo-4,8-dimethyltrideca-4,8-diene-1-al is significantly exchanged with oxygen atoms derived from water. The isotope exchange is avoided by simultaneous enzymatic reduction of both carbonyl functions of 12-Oxo-4,8-dimethyltrideca-4,8-diene-1-al to the corresponding dialcohol 12-hydroxy-4,8-dimethyltrideca-4,8-diene-1-ol during RoxA-mediated in vitro cleavage of poly(cis-1,4-isoprene)); rubber latex + O2 -> (4Z,8Z)-4,8-dimethyl-12-oxotrideca-4,8-dienal (RoxA cleaves rubber by a dioxygenase mechanism)
Cofactors: heme (the enzyme contains 2 mol of heme per mol of RoxA)
pH optimum: 7 (assay at)
Temperature optimum: 40 °C (assay at)
Names used: roxA

Birke, J.; Hambsch, N.; Schmitt, G.; Altenbuchner, J.; Jendrossek, D. Phe317 is essential for rubber oxygenase RoxA activity (2012), Appl. Environ. Microbiol., 78, 7876-7883 .
Organisms: Xanthomonas sp. 35Y
Protein: roxA (Q7X0P3)
Variants: F317A (about 3% residual activiy. Both heme groups are present in an oxidized form, spectral responses to the addition ligand molecules such as imidazole and pyridine are different from those of wild-type); F317L (about 10% residual activiy. Both heme groups are present in an oxidized form, spectral responses to the addition ligand molecules such as imidazole and pyridine are different from those of wild-type); F317W (mutation in residue located in close proximity to the N-terminal heme that presumably represents the active site, inactive); F317Y (mutation in residue located in close proximity to the N-terminal heme that presumably represents the active site, inactive)

Birke, J.; Röther, W.; Schmitt, G.; Jendrossek, D. Functional identification of rubber oxygenase (RoxA) in soil and marine myxobacteria (2013), Appl. Environ. Microbiol., 79, 6391-6399 .
Organisms: Corallococcus coralloides, Haliangium ochraceum, Myxococcus fulvus
Protein: roxA (S5YYL9) [Corallococcus coralloides]; roxA (S5YEK5) [Haliangium ochraceum]; roxA (S5Y7P9) [Myxococcus fulvus]
Cofactors: heme (presence of two slightly different heme centers with absorption maxima between 549 and 553 nm) [Myxococcus fulvus, Corallococcus coralloides]
Function: physiological function (expression of gene functionally complements a Xanthomonas sp. 35Y RoxA deletion mutant) [Haliangium ochraceum, Myxococcus fulvus, Corallococcus coralloides]
Subunits: x * 72500, calculated [Corallococcus coralloides]; x * 73300, calculated [Myxococcus fulvus]
Temperature optimum: 22 °C [Haliangium ochraceum]; 22-30 °C [Myxococcus fulvus, Corallococcus coralloides]
pI: 4.9 (calculated) [Haliangium ochraceum]; 6.7 (calculated) [Corallococcus coralloides]; 7 (calculated) [Myxococcus fulvus]
Names used: roxA [Haliangium ochraceum, Myxococcus fulvus, Corallococcus coralloides]

Birke, J.; Jendrossek, D. Rubber oxygenase and latex clearing protein cleave rubber to different products and use different cleavage mechanisms (2014), Appl. Environ. Microbiol., 80, 5012-5020 .
Organisms: Xanthomonas sp. 35Y
Protein: roxA (Q7X0P3)
Natural substrates and products: cis-1,4-polyisoprene + O2 -> (4Z,8Z)-4,8-dimethyl-12-oxotrideca-4,8-dienal
Substrates and products: cis-1,4-polyisoprene + O2 -> (4Z,8Z)-4,8-dimethyl-12-oxotrideca-4,8-dienal (exo-type cleavage mechanism. RoxA is able to cleave isolated latex-clearing protein-derived oligo-isoprenoid molecules to (4Z,8Z)-4,8-dimethyl-12-oxotrideca-4,8-dienal groups)
Cofactors: heme
Localisation: extracellular
pH optimum: 6-8 (in potassium phosphate buffer or in HEPES buffer. Other buffers (Tris, carbonate-ammonium acetate, and glycylglycine) result in poor activities)
pH range: 6-8.5 (pH values below pH 6 or above 8.5 result in only poor activities)
Temperature optimum: 25 °C (assay at)
Temperature range: 23-30 °C (at 30°C, the specific activity of RoxA is almost double as high as at 23°C)
Thermal stability: 37 °C (no significant reduction in activity after 22 h)
Names used: roxA

Birke, J.; Röther, W.; Jendrossek, D. Latex clearing protein (Lcp) of Streptomyces sp. strain K30 is a b-type cytochrome and differs from rubber oxygenase A (RoxA) in its biophysical properties (2015), Appl. Environ. Microbiol., 81, 3793-3799 .
Organisms: Xanthomonas sp., Xanthomonas sp. 35Y
Protein: roxA (Q7X0P3) [Xanthomonas sp., Xanthomonas sp. 35Y]
Natural substrates and products: cis-1,4-polyisoprene + O2 -> (4Z,8Z)-4,8-dimethyl-12-oxotrideca-4,8-dienal [Xanthomonas sp. 35Y]
Substrates and products: cis-1,4-polyisoprene + n O2 -> n 12-oxo-4,8-dimethyltrideca-4,8-diene-1-al [Xanthomonas sp.]
Cofactors: heme (covalently bound heme firmly binds a dioxygen molecule) [Xanthomonas sp.]; heme (c-type heme containing enzyme) [Xanthomonas sp. 35Y]
Specific activity: 4.6 µmol/min/mg (37°C, pH 7.0) [Xanthomonas sp.]
Thermal stability: 54.3 °C (melting point) [Xanthomonas sp., Xanthomonas sp. 35Y]
Names used: roxA [Xanthomonas sp. 35Y]; rubber oxygenase A [Xanthomonas sp. 35Y]

Hambsch, N.; Schmitt, G.; Jendrossek, D. Development of a homologous expression system for rubber oxygenase RoxA from Xanthomonas sp. (2010), J. Appl. Microbiol., 109, 1067-1075 .
Organisms: Streptomyces sp. K30
Protein: lcp (Q3L8N0)
Function: physiological function (inactivation of the chromosomal roxA gene results in inability of Xanthomonas sp. to produce active RoxA and to utilize rubber as a sole source of carbon and energy)
Source tissue: culture fluid
Application: synthesis (optimization of a transformation system via electroporation, and a conjugation system for expression of RoxA in Xanthomonas sp. About 6 mg purified RoxA are obtained from 1 l of cell-free culture fluid)

Schmitt, G.; Seiffert, G.; Kroneck, P.; Braaz, R.; Jendrossek, D. Spectroscopic properties of rubber oxygenase RoxA from Xanthomonas sp., a new type of dihaem dioxygenase (2010), Microbiology, 156, 2537-2548 .
Organisms: Xanthomonas sp.
Protein: roxA (Q7X0P3)
Substrates and products: RoxA does not show any peroxidase activity
Cofactors: heme (presence of two c-type heme centers that show two distinct alpha-bands at 549 and 553 nm in the dithionite-reduced state. One heme shows a midpoint potential of 65 mV. One of the two haems is reduced by NADH (549 nm alpha-band))
Metals and ions: Iron (presence of two low-spin Fe(III) heme centers)
Inhibitors (-): Dithionite (reduction of RoxA results in a reversible inactivation of the enzyme); imidazole (presence results in a reversible inactivation of the enzyme); NADH (reduction of RoxA results in a reversible inactivation of the enzyme)
Names used: roxA

Seidel, J.; Schmitt, G.; Hoffmann, M.; Jendrossek, D.; Einsle, O. Structure of the processive rubber oxygenase RoxA from Xanthomonas sp (2013), Proc. Natl. Acad. Sci. USA, 110, 13833-13838 .
Organisms: Streptomyces sp. K30, Xanthomonas sp. 35Y
Protein: lcp (Q3L8N0) [Streptomyces sp. K30]; roxA (Q7X0P3) [Xanthomonas sp. 35Y]
Natural substrates and products: rubber latex + O2 -> (4Z,8Z)-4,8-dimethyl-12-oxotrideca-4,8-dienal (the enzyme is excreted by Xanthomonas to functionalize and cleave the inert latex biopolymer poly(cis-1,4-isoprene) into the more soluble (4Z,8Z)-4,8-dimethyl-12-oxotrideca-4,8-dienal units) [Xanthomonas sp. 35Y]
Substrates and products: rubber latex + O2 -> (4Z,8Z)-4,8-dimethyl-12-oxotrideca-4,8-dienal (the enzyme incorporates both oxygen atoms of its cosubstrate dioxygen into the rubber cleavage product (4Z,8Z)-4,8-dimethyl-12-oxotrideca-4,8-dienal. Activation and cleavage of O2 require binding of polyisoprene, and thus the substrate needs to use hydrophobic access channels to reach the deeply buried active site of RoxA. The location and nature of these channels support a processive mechanism of latex cleavage) [Xanthomonas sp. 35Y]
Cofactors: heme (a diheme c-type cytochrome) [Xanthomonas sp. 35Y]
Function: metabolism (the enzyme is excreted by Xanthomonas to functionalize and cleave the inert latex biopolymer poly(cis-1,4-isoprene) into the more soluble (4Z,8Z)-4,8-dimethyl-12-oxotrideca-4,8-dienal units) [Xanthomonas sp. 35Y]; physiological function (RoxA is isolated with O2 stably bound to the active site heme iron. Activation and cleavage of O2 require binding of polyisoprene, and the substrate needs to use hydrophobic access channels to reach the deeply buried active site of RoxA. Both residues H312 and Y462 are ideally positioned to form hydrogen bonds that arrest the substrate chain, so that the bond connecting the third and fourth monomer is in close proximity to the O2 ligand at heme 1. After oxidative cleavage, the resulting 2-oxo-4,8-dimethyl-trideca-4,8-diene-1-al product dissociates, and RoxA slides along the isoprene chain until the terminus is again arrested by hydrogen bonds) [Streptomyces sp. K30]
Crystal structure: sitting drop vapor diffusion method, structural analysis of RoxA from Xanthomonas sp. strain 35Y at a resolution of 1.8 A [Xanthomonas sp. 35Y]; to 1.8 A resolution. The enzyme shows an unusually low degree of secondary structure. RoxA incorporates both oxygen atoms of its cosubstrate dioxygen into the rubber cleavage product 12-oxo-4,8-dimethyl-trideca-4,8-diene-1-al [Streptomyces sp. K30]
Names used: roxA [Xanthomonas sp. 35Y]; rubber oxygenase A [Xanthomonas sp. 35Y]

Birke, J.; Roether, W.; Jendrossek, D. RoxB Is a Novel Type of Rubber Oxygenase That Combines Properties of Rubber Oxygenase RoxA and Latex Clearing Protein (Lcp) (2017), Appl. Environ. Microbiol., 83, e00721-17 .
Organisms: Xanthomonas sp. 35Y
Protein: A0A1Y0DKQ1
Substrates and products: poly(cis-1,4-isoprene) + O2 -> (4Z,8Z)-4,8-dimethyl-12-oxotrideca-4,8-dienal
Cofactors: heme (c-type diheme protein)
Inhibitors (-): CO (carbon monoxide strongly inhibits the polyisoprene cleavage reaction of RoxAXsp)
Specific activity: 1.9 µmol/min/mg (30°C, pH not specified in the publication); 2.6 µmol/min/mg (37°C, pH not specified in the publication)
Expression: up-regulated (expression of the roxA gene is upregulated during growth on polyisoprene)
Post-translational modification: proteolytic modification (the preprotein has a MW of 74700 Da, the mature protein has MW of 71500 Da)
Molecular weight: 71500 Da (mature protein); 74700 Da (preprotein)
Names used: RoxB

Birke, J.; Roether, W.; Jendrossek, D. Rhizobacter gummiphilus NS21 has two rubber oxygenases (RoxA and RoxB) acting synergistically in rubber utilisation (2018), Appl. Microbiol. Biotechnol., 102, 10245-10257 .
Organisms: Rhizobacter gummiphilus, Rhizobacter gummiphilus NS21
Natural substrates and products: cis-1,4-polyisoprene + O2 -> (4Z,8Z)-4,8-dimethyl-12-oxotrideca-4,8-dienal (Gram-negative rubber-degrading bacteria generally utilise two synergistically acting rubber oxygenases (RoxA/RoxB) for efficient cleavage of polyisoprene to (4Z,8Z)-4,8-dimethyl-12-oxotrideca-4,8-dienal) [Rhizobacter gummiphilus, Rhizobacter gummiphilus NS21]
Substrates and products: cis-1,4-polyisoprene + O2 -> (4Z,8Z)-4,8-dimethyl-12-oxotrideca-4,8-dienal [Rhizobacter gummiphilus, Rhizobacter gummiphilus NS21]
Specific activity: 0.1 µmol/min/mg (23°C, pH not specified in the publication) [Rhizobacter gummiphilus]
Function: malfunction (Gram-negative rubber-degrading bacteria generally utilise two synergistically acting rubber oxygenases (RoxA/RoxB) for efficient cleavage of polyisoprene to (4Z,8Z)-4,8-dimethyl-12-oxotrideca-4,8-dienal) [Rhizobacter gummiphilus]
Subunits: x * 71500, mature protein, SDS-PAGE [Rhizobacter gummiphilus]
Molecular weight: 71500 Da (mature protein, SDS-PAGE) [Rhizobacter gummiphilus]; 74400 Da (preprotein, SDS-PAGE) [Rhizobacter gummiphilus]
Names used: roxA [Rhizobacter gummiphilus]

Jendrossek, D.; Birke, J. Rubber oxygenases (2019), Appl. Microbiol. Biotechnol., 103, 125-142 .
Organisms: Corallococcus coralloides, Corallococcus coralloides 35, Haliangium ochraceum, Myxococcus fulvus, Rhizobacter gummiphilus, Rhizobacter gummiphilus NS21, Steroidobacter cummioxidans, Steroidobacter cummioxidans 35Y
Protein: previously named Xanthomonas sp. 35Y [Steroidobacter cummioxidans, Steroidobacter cummioxidans 35Y]
Natural substrates and products: cis-1,4-polyisoprene + n O2 -> n (4Z,8Z)-4,8-dimethyl-12-oxotrideca-4,8-dienal [Corallococcus coralloides, Haliangium ochraceum, Rhizobacter gummiphilus, Myxococcus fulvus, Steroidobacter cummioxidans, Rhizobacter gummiphilus NS21, Steroidobacter cummioxidans 35Y, Corallococcus coralloides 35]
Substrates and products: the enzyme has no peroxidase activity [Corallococcus coralloides, Haliangium ochraceum, Rhizobacter gummiphilus, Myxococcus fulvus, Steroidobacter cummioxidans, Rhizobacter gummiphilus NS21, Steroidobacter cummioxidans 35Y, Corallococcus coralloides 35]
Cofactors: heme (c-type diheme protein) [Corallococcus coralloides, Haliangium ochraceum, Rhizobacter gummiphilus, Myxococcus fulvus, Steroidobacter cummioxidans]
Molecular weight: 71100 Da (gel filtration) [Corallococcus coralloides]; 71500 Da (gel filtration) [Rhizobacter gummiphilus, Steroidobacter cummioxidans]; 71900 Da (gel filtration) [Myxococcus fulvus]; 72100 Da (gel filtration) [Haliangium ochraceum]
Names used: roxA [Corallococcus coralloides, Haliangium ochraceum, Rhizobacter gummiphilus, Myxococcus fulvus, Steroidobacter cummioxidans]; rubber oxygenase A [Corallococcus coralloides, Haliangium ochraceum, Rhizobacter gummiphilus, Myxococcus fulvus, Steroidobacter cummioxidans]

Roether, W.; Birke, J.; Grond, S.; Beltran, J.M.; Jendrossek, D. Production of functionalized oligo-isoprenoids by enzymatic cleavage of rubber (2017), Microb. Biotechnol., 10, 1426-1433 .
Organisms: Steroidobacter cummioxidans, Steroidobacter cummioxidans 35Y
Natural substrates and products: cis-1,4-polyisoprene + n O2 -> n (4Z,8Z)-4,8-dimethyl-12-oxotrideca-4,8-dienal [Steroidobacter cummioxidans, Steroidobacter cummioxidans 35Y]
Cofactors: heme (c-type diheme dioxygenase) [Steroidobacter cummioxidans]
Molecular weight: 70000 Da (gel filtration) [Steroidobacter cummioxidans]
Names used: roxA [Steroidobacter cummioxidans]; rubber oxygenase [Steroidobacter cummioxidans]

Sharma, V.; Mobeen, F.; Prakash, T. In silico functional and evolutionary analyses of rubber oxygenases (RoxA and RoxB) (2020), 3 Biotech, 10, 376 .
Organisms: Steroidobacter cummioxidans, Steroidobacter cummioxidans 35Y
Protein: previously Xanthomonas sp. 35Y [Steroidobacter cummioxidans, Steroidobacter cummioxidans 35Y]
Natural substrates and products: cis-1,4-polyisoprene + n O2 -> n (4Z,8Z)-4,8-dimethyl-12-oxotrideca-4,8-dienal [Steroidobacter cummioxidans, Steroidobacter cummioxidans 35Y]
Subunits: x * 71500, calculated from amino acid sequence [Steroidobacter cummioxidans]
Names used: roxA [Steroidobacter cummioxidans]; rubber oxygenase [Steroidobacter cummioxidans]

Schmitt, G.; Birke, J.; Jendrossek, D. Towards the understanding of the enzymatic cleavage of polyisoprene by the dihaem-dioxygenase RoxA (2019), AMB Express, 9, 166 .
Organisms: Steroidobacter cummioxidans, Steroidobacter cummioxidans 35Y
Protein: previously Xanthomonas sp. strain 35Y [Steroidobacter cummioxidans, Steroidobacter cummioxidans 35Y]
Natural substrates and products: cis-1,4-polyisoprene + n O2 -> n (4Z,8Z)-4,8-dimethyl-12-oxotrideca-4,8-dienal [Steroidobacter cummioxidans, Steroidobacter cummioxidans 35Y]
Substrates and products: the enzyme does not feature a peroxidase activity [Steroidobacter cummioxidans, Steroidobacter cummioxidans 35Y]
Cofactors: heme (the enzyme harbors two heme centers) [Steroidobacter cummioxidans]
Variants: F301L (the mutant shows 14% of wild type activity) [Steroidobacter cummioxidans]; F301Y (the mutant shows 21% of wild type activity) [Steroidobacter cummioxidans]; F317A (polyisoprene-cleaving activity of the variant is drastically reduced compared to the wild type enzyme) [Steroidobacter cummioxidans]; F317L (polyisoprene-cleaving activity of the variant is drastically reduced compared to the wild type enzyme) [Steroidobacter cummioxidans]; F317Y (polyisoprene-cleaving activity of the variant is drastically reduced compared to the wild type enzyme) [Steroidobacter cummioxidans]
Oxidation stability: reoxygenation of the enzyme, that is deoxygenated by the addition of stoichiometric amounts of the reductant dithionite, can be achieved simply by incubation under an oxygen-containing gas atmosphere. Oxidized (deoxygenated) enzyme can also be reoxygenated by the presence of a slight molar excess of H2O2 within minutes. The enzyme retains its activity in the fully oxidized low-spin state [Steroidobacter cummioxidans]
Cloning: expressed in Escherichia coli S17-1 cells [Steroidobacter cummioxidans]
Purification: Q-Sepharose column chromatography and hydroxyapatite column chromatography [Steroidobacter cummioxidans]
Names used: RubA [Steroidobacter cummioxidans]; rubber oxygenase A [Steroidobacter cummioxidans]

Kasai, D.; Imai, S.; Asano, S.; Tabata, M.; Iijima, S.; Kamimura, N.; Masai, E.; Fukuda, M. Identification of natural rubber degradation gene in Rhizobacter gummiphilus NS21 (2017), Biosci. Biotechnol. Biochem., 81, 614-620 .
Organisms: Rhizobacter gummiphilus, Rhizobacter gummiphilus NS21
Protein: A0A0M4UPQ3 [Rhizobacter gummiphilus, Rhizobacter gummiphilus NS21]
Natural substrates and products: cis-1,4-polyisoprene + n O2 -> ? [Rhizobacter gummiphilus, Rhizobacter gummiphilus NS21]
Subunits: x * 73993, calculated from amino acid sequence [Rhizobacter gummiphilus]
Cloning: expressed in Methylibium petroleiphilum strain PM1 [Rhizobacter gummiphilus]
Names used: LATA [Rhizobacter gummiphilus]; rubber oxygenase [Rhizobacter gummiphilus]

Kasai, D. Poly(cis-1,4-isoprene)-cleavage enzymes from natural rubber-utilizing bacteria (2020), Biosci. Biotechnol. Biochem., 84, 1089-1097 .
Organisms: Chondromyces apiculatus, Corallococcus coralloides, Haliangium ochraceum, Myxococcus fulvus, Rhizobacter gummiphilus, Rhizobacter gummiphilus NS21
Natural substrates and products: cis-1,4-polyisoprene + n O2 -> n (4Z,8Z)-4,8-dimethyl-12-oxotrideca-4,8-dienal [Corallococcus coralloides, Haliangium ochraceum, Rhizobacter gummiphilus, Myxococcus fulvus, Chondromyces apiculatus, Rhizobacter gummiphilus NS21]
Cofactors: heme [Corallococcus coralloides, Haliangium ochraceum, Rhizobacter gummiphilus, Myxococcus fulvus, Chondromyces apiculatus]; heme (the enzyme possesses 2 heme-binding regions) [Corallococcus coralloides, Chondromyces apiculatus]
Function: metabolism (the enzyme is essential for the poly(cis-1,4-isoprene) rubber utilization of its host strain) [Corallococcus coralloides, Haliangium ochraceum, Rhizobacter gummiphilus, Myxococcus fulvus, Chondromyces apiculatus]
Molecular weight: 75000 Da (gel filtration) [Chondromyces apiculatus]
Thermal stability: 54.3 °C (the enzyme denatures at a temperature of 54.3°C) [Chondromyces apiculatus]
Names used: poly(cis-1,4-isoprene)-cleavage enzyme [Corallococcus coralloides, Haliangium ochraceum, Rhizobacter gummiphilus, Myxococcus fulvus, Chondromyces apiculatus]; roxA [Corallococcus coralloides, Haliangium ochraceum, Rhizobacter gummiphilus, Myxococcus fulvus, Chondromyces apiculatus]; rubber oxygenase [Corallococcus coralloides, Haliangium ochraceum, Rhizobacter gummiphilus, Myxococcus fulvus, Chondromyces apiculatus]